PYGB (Homo sapiens): relations recorded in Recon X
These relations were computed from reaction records, so a cited paper may support only one of the underlying steps.

PYGB catalyses a step that follows the step catalysed by ATP6V0A1 [PMID 2667896, 3346228, 10224039, 10949035, 12628346, 17662945]; ATP6V0A2 [PMID 2667896, 3346228, 10224039, 10949035, 12628346, 17662945]; ATP6V0A4 [PMID 2667896, 3346228, 10224039, 10949035, 12628346, 17662945]; ATP6V0B [PMID 2667896, 3346228, 10224039, 10949035, 12628346, 17662945]; ATP6V0C [PMID 2667896, 3346228, 10224039, 10949035, 12628346, 17662945]; ATP6V0D1 [PMID 2667896, 3346228, 10224039, 10949035, 12628346, 17662945]; ATP6V0D2 [PMID 2667896, 3346228, 10224039, 10949035, 12628346, 17662945]; ATP6V0E1 [PMID 2667896, 3346228, 10224039, 10949035, 12628346, 17662945]; ATP6V1A [PMID 2667896, 3346228, 10224039, 10949035, 12628346, 17662945]; ATP6V1B1 [PMID 2667896, 3346228, 10224039, 10949035, 12628346, 17662945]; ATP6V1B2 [PMID 2667896, 3346228, 10224039, 10949035, 12628346, 17662945]; ATP6V1C1 [PMID 2667896, 3346228, 10224039, 10949035, 12628346, 17662945]; ATP6V1C2 [PMID 2667896, 3346228, 10224039, 10949035, 12628346, 17662945]; ATP6V1D [PMID 2667896, 3346228, 10224039, 10949035, 12628346, 17662945]; ATP6V1E1 [PMID 2667896, 3346228, 10224039, 10949035, 12628346, 17662945]; ATP6V1E2 [PMID 2667896, 3346228, 10224039, 10949035, 12628346, 17662945]; ATP6V1F [PMID 2667896, 3346228, 10224039, 10949035, 12628346, 17662945]; ATP6V1G1 [PMID 2667896, 3346228, 10224039, 10949035, 12628346, 17662945]; ATP6V1G2 [PMID 2667896, 3346228, 10224039, 10949035, 12628346, 17662945]; ATP6V1G3 [PMID 2667896, 3346228, 10224039, 10949035, 12628346, 17662945]; ATP6V1H [PMID 2667896, 3346228, 10224039, 10949035, 12628346, 17662945]; PPA1 [PMID 656444, 2667896, 3346228, 4130389, 6022858, 10542310 and 5 more]; SLC25A20 [PMID 3346228, 8691743]; TCIRG1 [PMID 2667896, 3346228, 10224039, 10949035, 12628346, 17662945].
PYGB catalyses a step that precedes the step catalysed by ACO1 [PMID 3346228, 7061426, 7150652, 8717435, 16906315]; ACO2 [PMID 3346228, 7061426, 7150652, 8717435, 16906315]; ACSL1 [PMID 3346228, 7061426, 7150652, 8717435, 16906315]; ACSL3 [PMID 3346228, 7061426, 7150652, 8717435, 16906315]; ACSL4 [PMID 3346228, 7061426, 7150652, 8717435, 16906315]; ACSL5 [PMID 3346228, 7061426, 7150652, 8717435, 16906315]; AKR1A1 [PMID 3346228, 9823300, 12071861]; AKR1B1 [PMID 3346228, 9823300, 12071861]; AKR7A2 [PMID 3346228, 9823300, 12071861]; GYG1 [PMID 3346228, 8602861, 9857012, 15238248]; GYG2 [PMID 3346228, 8602861, 9857012, 15238248]; GYS1 [PMID 3346228, 8602861, 9857012, 15238248]; GYS2 [PMID 3346228, 8602861, 9857012, 15238248]; HK1 [PMID 3346228]; HK2 [PMID 3346228]; HK3 [PMID 3346228]; HKDC1 [PMID 3346228]; PGM1 [PMID 2533352, 3346228, 4829444]; PGM2 [PMID 2533352, 3346228, 4829444]; SLC27A2 [PMID 3346228, 7061426, 7150652, 8717435, 16906315]; SLC2A1 [PMID 1701966, 2182619, 2656669, 3103217, 3170580, 3346228 and 25 more]; SLC2A10 [PMID 1701966, 2182619, 2656669, 3103217, 3170580, 3346228 and 24 more]; SLC2A11 [PMID 1701966, 2182619, 2656669, 3103217, 3170580, 3346228 and 24 more]; SLC2A12 [PMID 1701966, 2182619, 2656669, 3103217, 3170580, 3346228 and 24 more]; SLC2A14 [PMID 1701966, 2182619, 2656669, 3103217, 3170580, 3346228 and 24 more].
PYGB catalyses a step that precedes the step catalysed by SLC2A2 [PMID 1701966, 2182619, 2656669, 3103217, 3170580, 3346228 and 24 more]; SLC2A3 [PMID 1701966, 2182619, 2656669, 3103217, 3170580, 3346228 and 24 more]; SLC2A4 [PMID 1701966, 2182619, 2656669, 3103217, 3170580, 3346228 and 24 more]; SLC2A6 [PMID 1701966, 2182619, 2656669, 3103217, 3170580, 3346228 and 24 more]; SLC2A7 [PMID 1701966, 2182619, 2656669, 3103217, 3170580, 3346228 and 24 more]; SLC2A8 [PMID 1701966, 2182619, 2656669, 3103217, 3170580, 3346228 and 24 more]; SLC2A9 [PMID 1701966, 2182619, 2656669, 3103217, 3170580, 3346228 and 24 more]; SLC5A1 [PMID 2490366, 3346228, 8063771, 11024018, 11034615, 12748858]; SLC5A10 [PMID 1372904, 1415574, 3346228, 7537337, 7789985, 8282810 and 4 more]; SLC5A12 [PMID 1372904, 1415574, 3346228, 7537337, 7789985, 8282810 and 4 more]; SLC5A2 [PMID 1372904, 1415574, 3346228, 7537337, 7789985, 8282810 and 4 more]; SLC5A3 [PMID 1372904, 1415574, 3346228, 7537337, 7789985, 8282810 and 4 more]; SLC5A9 [PMID 1372904, 1415574, 3346228, 7537337, 7789985, 8282810 and 4 more]; UGP2 [PMID 2667896, 3346228, 5348606, 5427280, 8631325, 9119383 and 1 more].
PYGB controls consumption of hydrogenphosphate [PMID 2667896, 3346228, 10949035].
PYGB controls production of D-glucopyranose [PMID 3346228]; alpha-D-glucose 1-phosphate(2-) [PMID 3346228].